One subsystem of Published model T_Maritima, a genome-scale metabolic model of Thermotoga maritima MSB8: 2 reactions and 2 genes.
The model file names no subsystems; reactions are grouped by the subsystem or pathway that their identifiers have in BiGG, VMH, KEGG or MetaCyc, so a group may be only a fragment of its pathway.

1. methylglyoxal synthase, EC 4.2.3.3
   Dihydroxyacetone phosphate → Methylglyoxal + Phosphate  (cytoplasm)
   Genes: TM_1185

2. aldose reductase (methylglyoxal), EC 1.1.1, 1.1.1.-
   H+ + Methylglyoxal + NADPH → Acetol + NADP+  (cytoplasm)
   Genes: TM_0412

Genes: TM_0412, TM_1185

Subsystem: Methylglyoxal Metabolism